# fisogatinib
Type: synthetic organic

Targets:
fibroblast growth factor receptor 4 [FGFR4] (inhibitor, irreversible inhibition, selective; pIC50 8.0; human)
fibroblast growth factor receptor 4 [FGFR4] (inhibitor, irreversible inhibition; pIC50 8.1; human; PMID 35635004)